# Ubiquinone
Organism: Homo sapiens
Source: UniProt keyword, keyword

Members (16):
ETFDH, MT-CYB, MT-ND1, MT-ND2, MT-ND3, MT-ND4, MT-ND4L, MT-ND5, MT-ND6, NDUFS1, NDUFS2, NDUFS3, NDUFS7, NDUFS8, NDUFV1, NDUFV2